Reaction: cardiolipin tetrahexadec-9-enoyl (MNXM164664) + H2O (WATER) = Phosphatidylglycerol dihexadec-9-enoyl (MNXM739993) + 1,2-dihexadec-9-enoyl-sn-glycerol 3-phosphate (MNXM90510)
Not balanced or not checked.
Compounds:
- cardiolipin tetrahexadec-9-enoyl (MNXM164664; seedM:cpd15429)
- H2O (WATER; mnx:WATER), H2O, charge 0, SMILES [H]O[H]
- Phosphatidylglycerol dihexadec-9-enoyl (MNXM739993; seedM:cpd15539)
- 1,2-dihexadec-9-enoyl-sn-glycerol 3-phosphate (MNXM90510; biggM:pa161), C35H64O8P, charge -1, SMILES CCCCCCC=CCCCCCCCC(=O)OCC(COP(=O)([O-])O)OC(=O)CCCCCCCC=CCCCCCC

The same reaction in each source database:
- ModelSEED: H2O + cardiolipin tetrahexadec-9-enoyl = 1,2-dihexadec-9-enoyl-sn-glycerol 3-phosphate + Phosphatidylglycerol dihexadec-9-enoyl

Names: cardiolipin hydrolase (periplasm, n-C16:1); CLPNH161pp; cardiolipin hydrolase (n-C16:1)

Source identifiers: ModelSEED rxn08223
MetaNetX MNXR135747
